Increased, Developmental Defects
Key event 1001, AOP-Wiki

Level of organisation: Molecular
Component: process anatomical structure morphogenesis (GO:0009653), action morphological change
Upstream events: Insufficiency, Vascular

Part of:
- Disruption of VEGFR Signaling Leading to Developmental Defects (AOP 43, as adverse outcome)

How it works:
Key Event Description: The risks for chemical effects on the reproductive cycle in mammals are broadly defined in two categories for regulatory purposes: reproductive (fertility, parturition, lactation) and developmental (mortality, malformations, growth and functional deficits). Many advances in our knowledge of fundamental human embryology derives from model organisms such as zebrafish and chick embryos [Beedie et al. 2016 and 2017]. The standard formulation of prenatal developmental toxicity for drug or chemical exposure underscores several dependencies: initiating mechanisms (targets); dose response (quantitative response); stage susceptibility (temporal response); species differences (concordance); chemical bioavailability (metabolism and kinetics); and apical endpoint (phenotype). These principles have continued to guide scientific research in teratology, are widely used in teaching [Friedman, 2010].

How it is measured or detected:
How it is Measured or Detected: Developmental defects are typically assessed by observational studies of animal models and by human epidemiological studies. For animal models, the apical endpoints derive from a litter-based evaluation of fetuses just prior to birth or beyond. A study design fit for the purpose of regulatory toxicology adheres to regulatory guidelines specified by OECD Test Guideline No. 414 (Prenatal Developmental Toxicity Study). Prenatal animal studies in mammalian species where exposure to a drug or chemical is administered to the dam describe the occurrence and severity of effects to the mother and fetuses and perform statistical evaluations on a litter basis since the dam is the exposure unit.

Taxonomic applicability:
Domain of Applicability: Maternal and fetal weight effects and viability were the most often affected parameters at the developmental lowest effect levels, followed by skeletal malformations [Knudsen et al. 2009; Rorije et al. 2012]. Specific endpoints such as phocomelia have critical value in setting regulatory decisions for drugs and chemicals; however, they are less frequently observed than fetal weight reduction or skeletal malformations. Latent effects that do not manifest at term or are not reliably diagnosed until postnatal development or subsequent generations, may be detected by OECD Test No. 443 (Extended One-Generation Reproduction Toxicity Study) or Test No. 416 (Two-Generation Reproduction Toxicity). Viability after delivery is important outcome for human health concerns, as are other conditions that may be missed in the OECD TG 414 Prenatal Developmental Toxicity Study (e.g., stillbirth and neonatal mortality, long-term neurologic handicap, and maternal mortality). Those relevant to AO:1001 may be captured in the one-or two-generation reproduction toxicity study designs (OECD 443 and 416, respectively).

References:
Friedman JM. The principles of teratology: are they still true? Birth Defects Res A. 2010 Oct;88(10):766-8. doi: 10.1002/bdra.20697.
Janer G, Slob W, Hakkert BC, Vermeire T and Piersma AH. A retrospective analysis of developmental toxicity studies in rat and rabbit: what is the added value of the rabbit as an additional test species? Regul Toxicol Pharmacol. 2008 50: 206-217.
Hurtt ME, Cappon GD and Browning A. Proposal for a tiered approach to developmental toxicity testing for veterinary pharmaceutical products for food-producing animals. Food Chem Toxicol. 2003 41: 611-619.
Knudsen TB, Martin MT, Kavlock RJ, Judson RS, Dix DJ and Singh AV. Profiling the activity of environmental chemicals in prenatal developmental toxicity studies using the U.S. EPA's ToxRefDB. Reprod Toxicol. 2009 28: 209-219.
Rorije E, van Hienen FJ, Dang ZC, Hakkert BH, Vermeire T and Piersma AH. Relative parameter sensitivity in prenatal toxicity studies with substances classified as developmental toxicants. Reprod Toxicol. 2012 34: 284-290.
Schardein J. Chemically Induced Birth Defects. 2000. New York, Marcel Decker Inc.
Theunissen PT, Beken S, Beyer BK, Breslin WJ, Cappon GD, Chen C, Chmielewski G, De Schaepdrijver L, Enright B, Foreman JE, Harrouk W, Hew KW, Hoberman AM, Hui JY, Knudsen TB, Laffan SB, Makris S, Martin M, McNerney ME, Siezen CL, Stanislaus DJ, Stewart J, Thompson KE, Tornesi B, Weinbauer G, Wood S, Van der Laan JW and Piersma AH. Comparison of rat and rabbit embryo-fetal developmental toxicity data for 379 pharmaceuticals: on the nature and severity of developmental effects. Chem Rev Toxicol. 2016 (in revision).
OECD (2018), Test No. 414: Prenatal Developmental Toxicity Study, OECD Guidelines for the Testing of Chemicals, Section 4, OECD Publishing, Paris, https://doi.org/10.1787/9789264070820-en.
OECD (2018), Test No. 443: Extended One-Generation Reproductive Toxicity Study, OECD Guidelines for the Testing of Chemicals, Section 4, OECD Publishing, Paris, https://doi.org/10.1787/9789264185371-en.